MNXR181181: alcohol dehydrogenase [NAD(P)+]

Reaction: NADH (MNXM10) + (R)-(+)-citronellal (MNXM5387) = (1S,5R)-carveol (MNXM1371224) + NAD(+) (MNXM8)
Not balanced or not checked.
Compounds:
- NADH (MNXM10; chebi:57945), C21H27N7O14P2, charge -2, SMILES NC(=O)C1=CN([C@@H]2O[C@H](COP(=O)([O-])OP(=O)([O-])OC[C@H]3O[C@@H](N4C=NC5=C4N=CN=C5N)[C@H](O)[C@@H]3O)[C@@H](O)[C@H]2O)C=CC1
- (R)-(+)-citronellal (MNXM5387; chebi:299), C10H18O, charge 0, SMILES CC(C)=CCC[C@@H](C)CC=O
- (1S,5R)-carveol (MNXM1371224; chebi:15389), C10H16O, charge 0, SMILES C=C(C)[C@@H]1CC=C(C)[C@@H](O)C1
- NAD(+) (MNXM8; chebi:57540), C21H26N7O14P2, charge -1, SMILES NC(=O)C1=CC=C[N+]([C@@H]2O[C@H](COP(=O)([O-])OP(=O)([O-])OC[C@H]3O[C@@H](N4C=NC5=C4N=CN=C5N)[C@H](O)[C@@H]3O)[C@@H](O)[C@H]2O)=C1
EC numbers: 1.1.1.71 (alcohol dehydrogenase [NAD(P)(+)])

The same reaction in each source database:
- ModelSEED rxn35845 (alcohol dehydrogenase [NAD(P)+]; ALCOHOL-DEHYDROGENASE-NADP+-RXN.c.metaexp.CPD-10051_CPD-12885_NAD_NADH; alcohol dehydrogenase [NAD(P)]; alcohol:NAD(P)+ oxidoreductase; aldehyde reductase (NADPH/NADH); retinal reductase): NAD + 3 H+ + (-)-trans-Carveol = NADH + (R)-(+)-Citronellal
